Endothelial Progenitor Cells for the Vascularization of Engineered Tissues
Endothelial Progenitor Cells for the Vascularization of Engineered Tissues. Erica B. Peters. Tissue Eng Part B Rev. 2018 Feb 1;24(1):1-24. PMC5797330, F3

Review of angiogenesis and endothelium specification. (A) Summary of angiogenesis, Reprinted with permission from Macmillan Publishers Ltd: Adams and Alitalo © 2007. (a) New vessels arise from preexisting vessels on exposure to proangiogenic (+) factors VEGF-A and ANG-2 that induce vascular ECs to remove intercellular and PC, secrete proteases that degrade the basement membrane and surrounding ECM, alter polarity, and migrate. The degree of exposure and vicinity to VEGF-A determines tip cell selection. VEGF-A and tip cell VEGFR-2 interactions promote transmembrane Notch ligand DLL4 expression, laterally inhibiting tip cell differentiation of adjacent stalk cells by promoting Notch signaling. (b) Enhanced vascular permeability releases plasma proteins, which form a provisional matrix that interacts with VEGF-A, Semaphorins, and SLIT proteins, creating an angiogenic gradient that directs migrating sprouts. Tip cells secrete PDGF-B to recruit mural cells. Stalk cells maintain parent vessel connectivity through intercellular tight junctions and deposition of basement membrane. (c) Encountering tip cells initiates the end of angiogenesis by reforming intercellular junctional contacts. Lumen formation occurs by re-establishing apicobasal polarity, redistributing junctional EC proteins and recruiting actomyosin. Fusion of intracellular vacuoles also creates lumen through Rho family GTPases Cdc42 and Rac1. (d) Neovessel ECs secrete EGFL7 into the surrounding ECM to assist in tubulogenesis. Stabilization of mural cell contacts promotes vessel maturation by initiating quiescence. TGF-β1 is released by ECs to further mural cell differentiation toward a vascular SMC phenotype. (B) Organotypic endothelium types, modified and reprinted with permission from Macmillan Publishers Ltd.: Hoffman and Calabrese © 2014 and with permission of Springer, Pries and Kuebler Nonfenestrated continuous endothelium possesses tight and adherens junctions that regulate permeability. Wnt signaling, Wnt7a, Wnt7b, Wnt3a genes, β-catenin, and astrocyte SSeCKS control BBB differentiation. Fenestrated endothelium in the EG contains diaphragms regulated through EG-VEGF, VEGF-A, and type II membrane glycoprotein PV-1. Podocyte-secreted VEGF and the Rho/Rac signaling pathway specify the kidney glomeruli. Discontinuous endothelium contains fenestrae 100–200 nm in size and lack a continuous basement membrane. BBB, blood–brain barrier; DLL4, Delta-like 4; ECM, extracellular matrix; EG, endocrine-gland; EGFL7, epidermal growth factor-like domain-7; PC, pericyte contacts; PDGF-B, platelet-derived growth factor subunit B; PV-1, plasmalemmal vesicle-associated protein-1; SSeCKS, Src-suppressed C kinase; TGF-β1, transforming growth factor beta 1. Color images available online at www.liebertpub.com/teb

Automatic matches of the figure's words to Homo sapiens gene names (unchecked): PC, EGFL7, CDC42, RAC1, CTNNB1, RHO
